UDP-N-acetyl-alpha-D-glucosamine biosynthesis in Micrococcus luteus (strain ATCC 4698 / DSM 20030 / JCM 1464 / CCM 169 / CCUG 5858 / IAM 1056 / NBRC 3333 / NCIMB 9278 / NCTC 2665 / VKM Ac-2230) (Micrococcus lysodeikticus)

Class: Nucleotide-sugar biosynthesis

Sub-pathway: N-acetyl-alpha-D-glucosamine 1-phosphate from alpha-D-glucosamine 6-phosphate (route II)
Step 2 of 2: Bifunctional protein GlmU, gene glmU (Mlut_05450), UniProt C5C9D1, EC 2.7.7.23, 2.3.1.157
  alpha-D-glucosamine 1-phosphate + acetyl-CoA = N-acetyl-alpha-D-glucosamine 1-phosphate + CoA + H(+) [RHEA:13725]
  N-acetyl-alpha-D-glucosamine 1-phosphate + UTP + H(+) = UDP-N-acetyl-alpha-D-glucosamine + diphosphate [RHEA:13509]
  Cofactors: Mg(2+)
  Location: Cytoplasm
  Function: Catalyzes the last two sequential reactions in the de novo biosynthetic pathway for UDP-N-acetylglucosamine (UDP-GlcNAc). The C-terminal domain catalyzes the transfer of acetyl group from acetyl coenzyme A to glucosamine-1-phosphate (GlcN-1-P) to produce N-acetylglucosamine-1-phosphate (GlcNAc-1-P), which is converted into UDP-GlcNAc by the transfer of uridine 5-monophosphate (from uridine 5-triphosphate), a reaction catalyzed by the N-terminal domain.
  Evidence for the pathway: by sequence model

Sub-pathway: UDP-N-acetyl-alpha-D-glucosamine from N-acetyl-alpha-D-glucosamine 1-phosphate
Step 1 of 1: Bifunctional protein GlmU, gene glmU (Mlut_05450), UniProt C5C9D1, EC 2.7.7.23, 2.3.1.157
  alpha-D-glucosamine 1-phosphate + acetyl-CoA = N-acetyl-alpha-D-glucosamine 1-phosphate + CoA + H(+) [RHEA:13725]
  N-acetyl-alpha-D-glucosamine 1-phosphate + UTP + H(+) = UDP-N-acetyl-alpha-D-glucosamine + diphosphate [RHEA:13509]
  Cofactors: Mg(2+)
  Location: Cytoplasm
  Function: Catalyzes the last two sequential reactions in the de novo biosynthetic pathway for UDP-N-acetylglucosamine (UDP-GlcNAc). The C-terminal domain catalyzes the transfer of acetyl group from acetyl coenzyme A to glucosamine-1-phosphate (GlcN-1-P) to produce N-acetylglucosamine-1-phosphate (GlcNAc-1-P), which is converted into UDP-GlcNAc by the transfer of uridine 5-monophosphate (from uridine 5-triphosphate), a reaction catalyzed by the N-terminal domain.
  Evidence for the pathway: by sequence model
